Lipase 4 (TGL4, YKR089C, UniProt P36165); also called Triacylglycerol lipase 4 (part 1 of 2)

Organism: Saccharomyces cerevisiae S288C
EC: 3.1.1.3
Location: Lipid droplet. Membrane; Multi-pass membrane protein.
General function: Involved in metabolic process
Specific function: Releases specific fatty acids from neutral lipid triacylglycerols (TAG) thereby supplying fatty acids to a general acylation process. May have a specific role in sporulation

Reactions
DG(16:0/16:0/0:0) + fatty acid <=> TG(18:0/18:0/18:0) + water
oleoyl-CoA + 1-oleyl-2-lyso-phosphatidate => Coenzyme A + PA(18:1(9Z)/18:1(9Z))
PA(16:0/0:0) + Palmityl-CoA => Coenzyme A + PA(16:0/16:0)
PA(16:0/0:0) + Palmityl-CoA => DG(16:0/16:0/0:0) + Coenzyme A
PA(16:0/0:0) + Palmitic acid => PA(16:0/16:0) + Coenzyme A
TG(16:0/16:0/16:0) + water => hydron + Fatty Acid + DG(16:0/16:0/0:0)
TG(10:0/10:0/10:0) + water => hydron + Palmitic acid + DG(10:0/10:0/0:0)
TG(10:0/10:0/12:0) + water => hydron + Palmitic acid + DG(10:0/12:0/0:0)
TG(10:0/10:0/14:0) + water => hydron + Palmitic acid + DG(10:0/14:0/0:0)
TG(10:0/12:0/12:0) + water => hydron + Palmitic acid + DG(10:0/12:0/0:0)
TG(10:0/10:0/14:1(9Z)) + water => hydron + Palmitic acid + DG(10:0/14:1(9Z)/0:0)
TG(10:0/10:0/10:0) + water => hydron + Fatty Acid + DG(10:0/10:0/0:0)
TG(10:0/10:0/12:0) + water => hydron + Fatty Acid + DG(10:0/12:0/0:0)
TG(10:0/10:0/14:0) + water => hydron + Fatty Acid + DG(10:0/14:0/0:0)
TG(10:0/12:0/12:0) + water => hydron + Fatty Acid + DG(10:0/12:0/0:0)
TG(10:0/10:0/14:1(9Z)) + water => hydron + Fatty Acid + DG(10:0/14:1(9Z)/0:0)
TG(10:0/10:0/16:0) + water => hydron + Fatty Acid + DG(10:0/16:0/0:0)
TG(10:0/12:0/14:0) + water => hydron + Fatty Acid + DG(10:0/14:0/0:0)
TG(12:0/12:0/12:0) + water => hydron + Fatty Acid + DG(12:0/12:0/0:0)
TG(10:0/10:0/16:1(9Z)) + water => hydron + Fatty Acid + DG(10:0/16:1(9Z)/0:0)
TG(10:0/12:0/14:1(9Z)) + water => hydron + Fatty Acid + DG(10:0/14:1(9Z)/0:0)
TG(10:0/10:0/18:0) + water => hydron + Fatty Acid + DG(10:0/18:0/0:0)
TG(10:0/12:0/16:0) + water => hydron + Fatty Acid + DG(10:0/16:0/0:0)
TG(10:0/14:0/14:0) + water => hydron + Fatty Acid + DG(10:0/14:0/0:0)
TG(12:0/12:0/14:0) + water => hydron + Fatty Acid + DG(12:0/14:0/0:0)
TG(10:0/10:0/18:1(9Z)) + water => hydron + Fatty Acid + DG(10:0/18:1(9Z)/0:0)
TG(10:0/12:0/16:1(9Z)) + water => hydron + Fatty Acid + DG(10:0/16:1(9Z)/0:0)
TG(10:0/14:0/14:1(9Z)) + water => hydron + Fatty Acid + DG(10:0/14:1(9Z)/0:0)
TG(12:0/12:0/14:1(9Z)) + water => hydron + Fatty Acid + DG(12:0/14:1(9Z)/0:0)
TG(10:0/10:0/20:0) + water => hydron + Fatty Acid + DG(10:0/20:0/0:0)
TG(10:0/12:0/18:0) + water => hydron + Fatty Acid + DG(10:0/18:0/0:0)
TG(10:0/14:0/16:0) + water => hydron + Fatty Acid + DG(10:0/16:0/0:0)
TG(10:0/15:0/15:0) + water => hydron + Fatty Acid + DG(10:0/15:0/0:0)
TG(12:0/12:0/16:0) + water => hydron + Fatty Acid + DG(12:0/16:0/0:0)
TG(12:0/14:0/14:0) + water => hydron + Fatty Acid + DG(12:0/14:0/0:0)
TG(10:0/10:0/20:1(13Z)) + water => hydron + Fatty Acid + DG(10:0/20:1(13Z)/0:0)
TG(10:0/12:0/18:1(9Z)) + water => hydron + Fatty Acid + DG(10:0/18:1(9Z)/0:0)
TG(10:0/14:0/16:1(9Z)) + water => hydron + Fatty Acid + DG(10:0/16:1(9Z)/0:0)
TG(10:0/14:1(9Z)/16:0) + water => hydron + Fatty Acid + DG(10:0/16:0/0:0)
TG(10:0/15:0/15:1(9Z)) + water => hydron + Fatty Acid + DG(10:0/15:1(9Z)/0:0)
TG(12:0/12:0/16:1(9Z)) + water => hydron + Fatty Acid + DG(12:0/16:1(9Z)/0:0)
TG(12:0/14:0/14:1(9Z)) + water => hydron + Fatty Acid + DG(12:0/14:1(9Z)/0:0)
TG(10:0/14:1(9Z)/16:1(9Z)) + water => hydron + Fatty Acid + DG(10:0/16:1(9Z)/0:0)
TG(10:0/15:1(9Z)/15:1(9Z)) + water => hydron + Fatty Acid + DG(10:0/15:1(9Z)/0:0)
TG(12:0/14:1(9Z)/14:1(9Z)) + water => hydron + Fatty Acid + DG(12:0/14:1(9Z)/0:0)
TG(10:0/10:0/22:0) + water => hydron + Fatty Acid + DG(10:0/22:0/0:0)
TG(10:0/12:0/20:0) + water => hydron + Fatty Acid + DG(10:0/20:0/0:0)
TG(10:0/14:0/18:0) + water => hydron + Fatty Acid + DG(10:0/18:0/0:0)
TG(10:0/16:0/16:0) + water => hydron + Fatty Acid + DG(10:0/16:0/0:0)
TG(12:0/12:0/18:0) + water => hydron + Fatty Acid + DG(12:0/18:0/0:0)
TG(12:0/14:0/16:0) + water => hydron + Fatty Acid + DG(12:0/16:0/0:0)
TG(12:0/15:0/15:0) + water => hydron + Fatty Acid + DG(12:0/15:0/0:0)
Trimyristin + water => hydron + Fatty Acid + DG(14:0/14:0/0:0)
TG(10:0/10:0/22:1(13Z)) + water => hydron + Fatty Acid + DG(16:0/16:0/0:0)
TG(10:0/12:0/20:1(13Z)) + water => hydron + Fatty Acid + DG(10:0/20:1(13Z)/0:0)
TG(10:0/14:0/18:1(9Z)) + water => hydron + Fatty Acid + DG(10:0/18:1(9Z)/0:0)
TG(10:0/14:1(9Z)/18:0) + water => hydron + Fatty Acid + DG(10:0/18:0/0:0)
TG(10:0/16:0/16:1(9Z)) + water => hydron + Fatty Acid + DG(10:0/16:1(9Z)/0:0)
TG(12:0/12:0/18:1(9Z)) + water => hydron + Fatty Acid + DG(12:0/18:1(9Z)/0:0)
TG(12:0/14:0/16:1(9Z)) + water => hydron + Fatty Acid + DG(12:0/16:1(9Z)/0:0)
TG(12:0/14:1(9Z)/16:0) + water => hydron + Fatty Acid + DG(12:0/16:0/0:0)
TG(12:0/15:0/15:1(9Z)) + water => hydron + Fatty Acid + DG(12:0/15:1(9Z)/0:0)
TG(10:0/10:0/22:1(13Z)) + water => hydron + Fatty Acid + DG(10:0/10:0/0:0)
TG(14:0/14:0/14:1(9Z)) + water => hydron + Fatty Acid + DG(14:0/14:1(9Z)/0:0)
TG(10:0/14:1(9Z)/18:1(9Z)) + water => hydron + Fatty Acid + DG(10:0/18:1(9Z)/0:0)
TG(10:0/16:1(9Z)/16:1(9Z)) + water => hydron + Fatty Acid + DG(10:0/16:1(9Z)/0:0)
TG(12:0/14:1(9Z)/16:1(9Z)) + water => hydron + Fatty Acid + DG(12:0/16:1(9Z)/0:0)
TG(12:0/15:1(9Z)/15:1(9Z)) + water => hydron + Fatty Acid + DG(12:0/15:1(9Z)/0:0)
TG(14:0/14:1(9Z)/14:1(9Z)) + water => hydron + Fatty Acid + DG(14:0/14:1(9Z)/0:0)
TG(14:1(9Z)/14:1(9Z)/14:1(9Z)) + water => hydron + Fatty Acid + DG(14:1(9Z)/14:1(9Z)/0:0)
TG(10:0/15:0/18:0) + water => hydron + Fatty Acid + DG(10:0/18:0/0:0)
TG(12:0/15:0/16:0) + water => hydron + Fatty Acid + DG(12:0/16:0/0:0)
TG(14:0/14:0/15:0) + water => hydron + Fatty Acid + DG(14:0/15:0/0:0)
TG(10:0/10:0/23:1(9Z)) + water => hydron + Fatty Acid + DG(10:0/23:1(9Z)/0:0)
TG(10:0/15:0/18:1(9Z)) + water => hydron + Fatty Acid + DG(10:0/18:1(9Z)/0:0)
TG(10:0/15:1(9Z)/18:0) + water => hydron + Fatty Acid + DG(10:0/15:1(9Z)/0:0)
TG(12:0/15:0/16:1(9Z)) + water => hydron + Fatty Acid + DG(12:0/16:1(9Z)/0:0)
TG(12:0/15:1(9Z)/16:0) + water => hydron + Fatty Acid + DG(12:0/15:1(9Z)/0:0)
TG(14:0/14:0/15:1(9Z)) + water => hydron + Fatty Acid + DG(14:0/15:1(9Z)/0:0)
TG(14:0/14:1(9Z)/15:0) + water => hydron + Fatty Acid + DG(14:0/15:0/0:0)
TG(10:0/15:1(9Z)/18:1(9Z)) + water => hydron + Fatty Acid + DG(10:0/15:1(9Z)/0:0)
TG(12:0/15:1(9Z)/16:1(9Z)) + water => hydron + Fatty Acid + DG(12:0/15:1(9Z)/0:0)
TG(14:0/14:1(9Z)/15:1(9Z)) + water => hydron + Fatty Acid + DG(14:0/15:1(9Z)/0:0)
TG(14:1(9Z)/14:1(9Z)/15:0) + water => hydron + Fatty Acid + DG(14:1(9Z)/15:0/0:0)
TG(10:0/10:0/24:0) + water => hydron + Fatty Acid + DG(10:0/24:0/0:0)
TG(10:0/12:0/22:0) + water => hydron + Fatty Acid + DG(10:0/22:0/0:0)
TG(10:0/14:0/20:0) + water => hydron + Fatty Acid + DG(10:0/20:0/0:0)
TG(10:0/16:0/18:0) + water => hydron + Fatty Acid + DG(10:0/18:0/0:0)
TG(12:0/12:0/20:0) + water => hydron + Fatty Acid + DG(12:0/20:0/0:0)
TG(12:0/14:0/18:0) + water => hydron + Fatty Acid + DG(12:0/18:0/0:0)
TG(12:0/16:0/16:0) + water => hydron + Fatty Acid + DG(12:0/16:0/0:0)
TG(14:0/14:0/16:0) + water => hydron + Fatty Acid + DG(14:0/16:0/0:0)
TG(14:0/15:0/15:0) + water => hydron + Fatty Acid + DG(14:0/15:0/0:0)
TG(10:0/10:0/24:1(15Z)) + water => hydron + Fatty Acid + DG(10:0/10:0/0:0)
TG(10:0/12:0/22:1(13Z)) + water => hydron + Fatty Acid + DG(10:0/12:0/0:0)
TG(10:0/14:0/20:1(13Z)) + water => hydron + Fatty Acid + DG(10:0/20:1(13Z)/0:0)
TG(10:0/14:1(9Z)/20:0) + water => hydron + Fatty Acid + DG(10:0/20:0/0:0)
TG(10:0/16:0/18:1(9Z)) + water => hydron + Fatty Acid + DG(10:0/18:1(9Z)/0:0)
TG(10:0/16:1(9Z)/18:0) + water => hydron + Fatty Acid + DG(10:0/18:0/0:0)
TG(12:0/12:0/20:1(13Z)) + water => hydron + Fatty Acid + DG(12:0/20:1(13Z)/0:0)
TG(12:0/14:0/18:1(9Z)) + water => hydron + Fatty Acid + DG(12:0/18:1(9Z)/0:0)
TG(12:0/14:1(9Z)/18:0) + water => hydron + Fatty Acid + DG(12:0/18:0/0:0)
TG(12:0/16:0/16:1(9Z)) + water => hydron + Fatty Acid + DG(12:0/16:1(9Z)/0:0)
TG(14:0/14:0/16:1(9Z)) + water => hydron + Fatty Acid + DG(14:0/16:1(9Z)/0:0)
TG(14:0/14:1(9Z)/16:0) + water => hydron + Fatty Acid + DG(14:0/16:0/0:0)
TG(14:0/15:0/15:1(9Z)) + water => hydron + Fatty Acid + DG(14:0/15:1(9Z)/0:0)
TG(14:1(9Z)/15:0/15:0) + water => hydron + Fatty Acid + DG(14:1(9Z)/15:0/0:0)
TG(10:0/14:1(9Z)/20:1(13Z)) + water => hydron + Fatty Acid + DG(10:0/20:1(13Z)/0:0)
TG(10:0/16:1(9Z)/18:1(9Z)) + water => hydron + Fatty Acid + DG(10:0/18:1(9Z)/0:0)
TG(12:0/14:1(9Z)/18:1(9Z)) + water => hydron + Fatty Acid + DG(12:0/18:1(9Z)/0:0)
TG(12:0/16:1(9Z)/16:1(9Z)) + water => hydron + Fatty Acid + DG(12:0/16:1(9Z)/0:0)
TG(14:0/14:1(9Z)/16:1(9Z)) + water => hydron + Fatty Acid + DG(14:0/16:1(9Z)/0:0)
TG(14:0/15:1(9Z)/15:1(9Z)) + water => hydron + Fatty Acid + DG(14:0/15:1(9Z)/0:0)
TG(14:1(9Z)/14:1(9Z)/16:0) + water => hydron + Fatty Acid + DG(14:1(9Z)/16:0/0:0)
TG(14:1(9Z)/15:0/15:1(9Z)) + water => hydron + Fatty Acid + DG(14:1(9Z)/15:1(9Z)/0:0)
TG(10:0/10:0/25:0) + water => hydron + Fatty Acid + DG(10:0/25:0/0:0)
TG(10:0/15:0/20:0) + water => hydron + Fatty Acid + DG(10:0/20:0/0:0)
TG(12:0/15:0/18:0) + water => hydron + Fatty Acid + DG(12:0/18:0/0:0)
TG(14:0/15:0/16:0) + water => hydron + Fatty Acid + DG(14:0/16:0/0:0)
TG(15:0/15:0/15:0) + water => hydron + Fatty Acid + DG(15:0/15:0/0:0)
TG(10:0/10:0/25:1(15Z)) + water => hydron + Fatty Acid + DG(10:0/10:0/0:0)
TG(10:0/12:0/23:1(9Z)) + water => hydron + Fatty Acid + DG(10:0/23:1(9Z)/0:0)
TG(10:0/15:0/20:1(13Z)) + water => hydron + Fatty Acid + DG(10:0/20:1(13Z)/0:0)
TG(10:0/15:1(9Z)/20:0) + water => hydron + Fatty Acid + DG(10:0/15:1(9Z)/0:0)
TG(12:0/15:0/18:1(9Z)) + water => hydron + Fatty Acid + DG(12:0/18:1(9Z)/0:0)
TG(12:0/15:1(9Z)/18:0) + water => hydron + Fatty Acid + DG(12:0/15:1(9Z)/0:0)
TG(14:0/15:0/16:1(9Z)) + water => hydron + Fatty Acid + DG(14:0/16:1(9Z)/0:0)
TG(14:0/15:1(9Z)/16:0) + water => hydron + Fatty Acid + DG(14:0/15:1(9Z)/0:0)
TG(14:1(9Z)/15:0/16:0) + water => hydron + Fatty Acid + DG(14:1(9Z)/16:0/0:0)
TG(15:0/15:0/15:1(9Z)) + water => hydron + Fatty Acid + DG(15:0/15:1(9Z)/0:0)
TG(10:0/15:1(9Z)/20:1(13Z)) + water => hydron + Fatty Acid + DG(10:0/15:1(9Z)/0:0)
TG(12:0/15:1(9Z)/18:1(9Z)) + water => hydron + Fatty Acid + DG(12:0/15:1(9Z)/0:0)
TG(14:0/15:1(9Z)/16:1(9Z)) + water => hydron + Fatty Acid + DG(14:0/15:1(9Z)/0:0)
TG(14:1(9Z)/15:0/16:1(9Z)) + water => hydron + Fatty Acid + DG(14:1(9Z)/16:1(9Z)/0:0)
TG(14:1(9Z)/15:1(9Z)/16:0) + water => hydron + Fatty Acid + DG(14:1(9Z)/15:1(9Z)/0:0)
TG(15:0/15:1(9Z)/15:1(9Z)) + water => hydron + Fatty Acid + DG(15:0/15:1(9Z)/0:0)
TG(14:1(9Z)/15:1(9Z)/16:1(9Z)) + water => hydron + Fatty Acid + DG(14:1(9Z)/15:1(9Z)/0:0)
TG(15:1(9Z)/15:1(9Z)/15:1(9Z)) + water => hydron + Fatty Acid + DG(15:1(9Z)/15:1(9Z)/0:0)
TG(10:0/10:0/26:0) + water => hydron + Fatty Acid + DG(10:0/26:0/0:0)
TG(10:0/12:0/24:0) + water => hydron + Fatty Acid + DG(10:0/24:0/0:0)
TG(10:0/14:0/22:0) + water => hydron + Fatty Acid + DG(10:0/22:0/0:0)
TG(10:0/16:0/20:0) + water => hydron + Fatty Acid + DG(10:0/20:0/0:0)
TG(10:0/18:0/18:0) + water => hydron + Fatty Acid + DG(10:0/18:0/0:0)
TG(12:0/12:0/22:0) + water => hydron + Fatty Acid + DG(12:0/22:0/0:0)
TG(12:0/14:0/20:0) + water => hydron + Fatty Acid + DG(12:0/20:0/0:0)
TG(12:0/16:0/18:0) + water => hydron + Fatty Acid + DG(12:0/18:0/0:0)
TG(14:0/14:0/18:0) + water => hydron + Fatty Acid + DG(14:0/18:0/0:0)
TG(14:0/16:0/16:0) + water => hydron + Fatty Acid + DG(14:0/16:0/0:0)
TG(15:0/15:0/16:0) + water => hydron + Fatty Acid + DG(15:0/16:0/0:0)
TG(10:0/10:0/26:1(5Z)) + water => hydron + Fatty Acid + DG(10:0/10:0/0:0)
TG(10:0/12:0/24:1(15Z)) + water => hydron + Fatty Acid + DG(10:0/12:0/0:0)
TG(10:0/14:0/22:1(13Z)) + water => hydron + Fatty Acid + DG(10:0/14:0/0:0)
TG(10:0/14:1(9Z)/22:0) + water => hydron + Fatty Acid + DG(10:0/22:0/0:0)
TG(10:0/16:0/20:1(13Z)) + water => hydron + Fatty Acid + DG(10:0/20:1(13Z)/0:0)
TG(10:0/16:1(9Z)/20:0) + water => hydron + Fatty Acid + DG(10:0/20:0/0:0)
TG(10:0/18:0/18:1(9Z)) + water => hydron + Fatty Acid + DG(10:0/18:1(9Z)/0:0)
TG(12:0/12:0/22:1(13Z)) + water => hydron + Fatty Acid + DG(12:0/12:0/0:0)
TG(12:0/14:0/20:1(13Z)) + water => hydron + Fatty Acid + DG(12:0/20:1(13Z)/0:0)
TG(12:0/14:1(9Z)/20:0) + water => hydron + Fatty Acid + DG(12:0/20:0/0:0)
TG(12:0/16:0/18:1(9Z)) + water => hydron + Fatty Acid + DG(12:0/18:1(9Z)/0:0)
TG(12:0/16:1(9Z)/18:0) + water => hydron + Fatty Acid + DG(12:0/18:0/0:0)
TG(14:0/14:0/18:1(9Z)) + water => hydron + Fatty Acid + DG(14:0/18:1(9Z)/0:0)
TG(14:0/14:1(9Z)/18:0) + water => hydron + Fatty Acid + DG(14:0/18:0/0:0)
TG(14:0/16:0/16:1(9Z)) + water => hydron + Fatty Acid + DG(14:0/16:1(9Z)/0:0)
TG(14:1(9Z)/16:0/16:0) + water => hydron + Fatty Acid + DG(14:1(9Z)/16:0/0:0)
TG(15:0/15:0/16:1(9Z)) + water => hydron + Fatty Acid + DG(15:0/16:1(9Z)/0:0)
TG(15:0/15:1(9Z)/16:0) + water => hydron + Fatty Acid + DG(15:0/15:1(9Z)/0:0)
TG(10:0/14:1(9Z)/22:1(13Z)) + water => hydron + Fatty Acid + DG(10:0/14:1(9Z)/0:0)
TG(10:0/16:1(9Z)/20:1(13Z)) + water => hydron + Fatty Acid + DG(10:0/20:1(13Z)/0:0)
TG(10:0/18:1(9Z)/18:1(9Z)) + water => hydron + Fatty Acid + DG(10:0/18:1(9Z)/0:0)
TG(12:0/14:1(9Z)/20:1(13Z)) + water => hydron + Fatty Acid + DG(12:0/20:1(13Z)/0:0)
TG(12:0/16:1(9Z)/18:1(9Z)) + water => hydron + Fatty Acid + DG(12:0/18:1(9Z)/0:0)
TG(14:0/14:1(9Z)/18:1(9Z)) + water => hydron + Fatty Acid + DG(14:0/18:1(9Z)/0:0)
TG(14:0/16:1(9Z)/16:1(9Z)) + water => hydron + Fatty Acid + DG(14:0/16:1(9Z)/0:0)
TG(14:1(9Z)/14:1(9Z)/18:0) + water => hydron + Fatty Acid + DG(14:1(9Z)/18:0/0:0)
TG(14:1(9Z)/16:0/16:1(9Z)) + water => hydron + Fatty Acid + DG(14:1(9Z)/16:1(9Z)/0:0)
TG(15:0/15:1(9Z)/16:1(9Z)) + water => hydron + Fatty Acid + DG(15:0/15:1(9Z)/0:0)
TG(15:1(9Z)/15:1(9Z)/16:0) + water => hydron + Fatty Acid + DG(15:1(9Z)/15:1(9Z)/0:0)
TG(10:0/10:0/27:0) + water => hydron + Fatty Acid + DG(10:0/10:0/0:0)
TG(10:0/12:0/25:0) + water => hydron + Fatty Acid + DG(10:0/25:0/0:0)
TG(10:0/15:0/22:0) + water => hydron + Fatty Acid + DG(10:0/22:0/0:0)
TG(12:0/15:0/20:0) + water => hydron + Fatty Acid + DG(12:0/20:0/0:0)
TG(14:0/15:0/18:0) + water => hydron + Fatty Acid + DG(14:0/18:0/0:0)
TG(15:0/16:0/16:0) + water => hydron + Fatty Acid + DG(15:0/16:0/0:0)
TG(10:0/10:0/28:0) + water => hydron + Fatty Acid + DG(10:0/28:0/0:0)
TG(10:0/12:0/26:0) + water => hydron + Fatty Acid + DG(10:0/26:0/0:0)
TG(10:0/14:0/24:0) + water => hydron + Fatty Acid + DG(10:0/24:0/0:0)
TG(10:0/16:0/22:0) + water => hydron + Fatty Acid + DG(10:0/22:0/0:0)
TG(10:0/18:0/20:0) + water => hydron + Fatty Acid + DG(10:0/20:0/0:0)
TG(12:0/12:0/24:0) + water => hydron + Fatty Acid + DG(12:0/24:0/0:0)
TG(12:0/14:0/22:0) + water => hydron + Fatty Acid + DG(12:0/22:0/0:0)
TG(12:0/16:0/20:0) + water => hydron + Fatty Acid + DG(12:0/20:0/0:0)
TG(12:0/18:0/18:0) + water => hydron + Fatty Acid + DG(12:0/18:0/0:0)
TG(14:0/14:0/20:0) + water => hydron + Fatty Acid + DG(14:0/20:0/0:0)
TG(14:0/16:0/18:0) + water => hydron + Fatty Acid + DG(14:0/18:0/0:0)
TG(15:0/15:0/18:0) + water => hydron + Fatty Acid + DG(15:0/18:0/0:0)
TG(10:0/10:0/29:0) + water => hydron + Fatty Acid + DG(10:0/10:0/0:0)
TG(10:0/12:0/27:0) + water => hydron + Fatty Acid + DG(10:0/12:0/0:0)
TG(10:0/14:0/25:0) + water => hydron + Fatty Acid + DG(10:0/25:0/0:0)
TG(10:0/15:0/24:0) + water => hydron + Fatty Acid + DG(10:0/24:0/0:0)
TG(12:0/12:0/25:0) + water => hydron + Fatty Acid + DG(12:0/12:0/0:0)
TG(12:0/15:0/22:0) + water => hydron + Fatty Acid + DG(12:0/22:0/0:0)
TG(14:0/15:0/20:0) + water => hydron + Fatty Acid + DG(14:0/20:0/0:0)
TG(15:0/16:0/18:0) + water => hydron + Fatty Acid + DG(15:0/18:0/0:0)
TG(10:0/10:0/30:0) + water => hydron + Fatty Acid + DG(10:0/30:0/0:0)
TG(10:0/12:0/28:0) + water => hydron + Fatty Acid + DG(10:0/28:0/0:0)
TG(10:0/14:0/26:0) + water => hydron + Fatty Acid + DG(10:0/26:0/0:0)
TG(10:0/15:0/25:0) + water => hydron + Fatty Acid + DG(10:0/25:0/0:0)
TG(10:0/16:0/24:0) + water => hydron + Fatty Acid + DG(10:0/24:0/0:0)
TG(10:0/18:0/22:0) + water => hydron + Fatty Acid + DG(10:0/22:0/0:0)
TG(10:0/20:0/20:0) + water => hydron + Fatty Acid + DG(10:0/20:0/0:0)
TG(12:0/12:0/26:0) + water => hydron + Fatty Acid + DG(12:0/26:0/0:0)
TG(12:0/14:0/24:0) + water => hydron + Fatty Acid + DG(12:0/24:0/0:0)
TG(12:0/16:0/22:0) + water => hydron + Fatty Acid + DG(12:0/22:0/0:0)
TG(12:0/18:0/20:0) + water => hydron + Fatty Acid + DG(12:0/20:0/0:0)
TG(14:0/14:0/22:0) + water => hydron + Fatty Acid + DG(14:0/22:0/0:0)
TG(14:0/16:0/20:0) + water => hydron + Fatty Acid + DG(14:0/20:0/0:0)